(2E)-geranyl diphosphate = (-)-car-3-ene + diphosphate
Rhea reaction RHEA:32695

Left side:
- (2E)-geranyl diphosphate [geranyl diphosphate(3−)]: CHEBI:58057; formula C10H17O7P2, charge -3; SMILES CC(C)=CCC/C(C)=C/COP(=O)([O-])OP(=O)([O-])[O-]
Right side:
- (-)-car-3-ene [(−)-car-3-ene]: CHEBI:3381; formula C10H16, charge 0; SMILES CC1=CC[C@H]2[C@@H](C1)C2(C)C
- diphosphate [diphosphate(3−)]: CHEBI:33019; formula HO7P2, charge -3; SMILES O=P([O-])([O-])OP(=O)([O-])O
Reaction SMILES (left to right): CC(C)=CCC/C(C)=C/COP(=O)([O-])OP(=O)([O-])[O-]>>[H][C@@]12CC(C)=CC[C@]1([H])C2(C)C.O=P([O-])([O-])OP(=O)([O-])O
Status: approved, chemically balanced.
